Organism: Homo sapiens
Source: CORUM
Cell line: epithelium
Purification: anti tag coimmunoprecipitation
Reference: PMID 15084259

Subunits (3):
- FOXO1 (forkhead box O1): Forkhead box protein O1
- SMAD3 (SMAD family member 3): Mothers against decapentaplegic homolog 3
- SMAD4 (SMAD family member 4): Mothers against decapentaplegic homolog 4

Complex: SMAD3-SMAD4-FOXO1 complex
Endogenous FoxO1, FoxO3, and FoxO4 bind to endogenous Smad2/3 and Smad4. Formation of these complexes was absolutely dependent on TGF-beta stimulation, as was the formation of a Smad2/3-Smad4 complex.
Functions: DNA binding; nucleus; regulation of DNA-templated transcription; transforming growth factor beta receptor signaling pathway; regulation of RNA biosynthetic process
